Candidate Homo sapiens genes, from OCR of the figure and alias matching: CTNNB1, DCC, APC, SMAD2, SMAD4, ACF, BAD, CASP9, JUN, RHO, CASP3, TGFBR1, MSH6, BAX

Caption: The green rectangle nodes and black arrows show the KEGG genes and their interactions while the blue nodes and red arrows show the miRNAs and their interactions with the genes, respectively. In each miRNA node added, we show the total number of miRNAs (blue circles) that are known to target the gene, and the names of the miRNA (blue rectangles) that were actually measured in the 8 colorectal miRNA datasets. This is a subset of the total set of miRNAs known to target genes on this pathway.
Paper: Overcoming the matched-sample bottleneck: an orthogonal approach to integrate omic data. Tin Nguyen, et al. Sci Rep. 2016;6:29251. PMC4941544, Figure 2
Pathway figure: Overcoming the matched-sample bottleneck: an orthogonal approach to integrate omic data
